L-histidinol-phosphate (cpd00807) in ModelSEED biochemistry

formula C6H12N3O4P, charge 0, mass 221.0; SMILES [NH3+][C@H](COP(=O)([O-])[O-])Cc1c[nH]c[nH+]1; InChIKey CWNDERHTHMWBSI-YFKPBYRVSA-N

Synonyms: (2S)-2-azaniumyl-3-(1H-imidazol-4-yl)propyl phosphate; L-Histidinol phosphate; L-histidinol phosphate; L-histidinol phosphate anion; L-histidinol-p; histidinol phosphate; histidinol-P; histidinol-phosphate

KEGG C01100; MetaCyc L-HISTIDINOL-P; ChEBI 57980; BiGG hisp

Consumed in:
- H2O + H+ + L-histidinol-phosphate => Phosphate + L-Histidinol (rxn02160, EC 3.1.3.15)
- 2-Oxoglutarate + L-histidinol-phosphate <=> L-Glutamate + imidazole acetol-phosphate (rxn02320, EC 2.6.1.9)